Curated chemical-gene interactions, Comparative Toxicogenomics Database
Organism: Rattus norvegicus

The compound results in decreased activity of protein:
- Agt (PMID 21340460)
- Fgfr1 (PMID 39341487)
- Src (PMID 15574683)

Interactions in context:
- the compound inhibits the reaction [[EGF protein co-treated with 1-(4-(6-bromobenzo(1,3)dioxol-5-yl)-3a,4,5,9b-tetrahydro-3H-cyclopenta(c)quinolin-8-yl)ethanone] results in decreased activity of ABCC2 protein] (PMID 25813982)
- the compound inhibits the reaction [estradiol-17 beta-glucuronide results in decreased activity of ABCC2 protein] (PMID 25813982)
- the compound inhibits the reaction [Aldosterone results in increased expression of ACE mRNA] (PMID 15932931)
- the compound inhibits the reaction [Lipopolysaccharides results in increased expression of CAV1 protein modified form] (PMID 26357463)
- the compound inhibits the reaction [Lipopolysaccharides results in increased phosphorylation of CAV1 protein] (PMID 26357463)
- the compound inhibits the reaction [Potassium Chloride results in increased phosphorylation of CREB1 protein] (PMID 18004999)
- the compound inhibits the reaction [Testosterone results in increased phosphorylation of CREB1 protein] (PMID 17272394)
- the compound inhibits the reaction [Vitamin A results in increased phosphorylation of CREB1 protein] (PMID 16510265)
- EGF protein inhibits the reaction [the compound inhibits the reaction [Testosterone results in increased phosphorylation of CREB1 protein]] (PMID 17272394)
- the compound inhibits the reaction [ITGA6 protein results in increased expression of EDN1 protein] (PMID 36731809)
- EGF protein inhibits the reaction [the compound inhibits the reaction [Testosterone results in increased phosphorylation of MAPK1 protein]] (PMID 17272394)
- EGF protein inhibits the reaction [the compound inhibits the reaction [Testosterone results in increased phosphorylation of MAPK3 protein]] (PMID 17272394)
- the compound inhibits the reaction [SRC protein promotes the reaction [Hexachlorobenzene results in increased phosphorylation of EGFR protein]] (PMID 18295415)
- the compound inhibits the reaction [FGF2 protein results in increased expression of JUN protein] (PMID 39341487)
- the compound inhibits the reaction [FGF2 protein results in increased expression of RELA protein] (PMID 39341487)
- the compound inhibits the reaction [FGF2 protein results in increased phosphorylation of FGFR1 protein] (PMID 39341487)
- the compound inhibits the reaction [SRC protein modified form binds to FGFR1 protein] (PMID 39341487)
- the compound inhibits the reaction [1-palmitoyl-2-(5-oxovaleroyl)-sn-glycero-3-phosphorylcholine results in increased phosphorylation of GJA1 protein] (PMID 24079413)
- the compound inhibits the reaction [[1-(4-(6-bromobenzo(1,3)dioxol-5-yl)-3a,4,5,9b-tetrahydro-3H-cyclopenta(c)quinolin-8-yl)ethanone binds to and results in increased activity of GPER1 protein] which results in increased expression of SLC1A2 protein] (PMID 22645130)
- the compound inhibits the reaction [zinc chloride results in increased phosphorylation of GRIN2A protein] (PMID 12211081)
- the compound inhibits the reaction [zinc chloride results in increased phosphorylation of GRIN2B protein] (PMID 12211081)
- the compound inhibits the reaction [IL1B protein results in increased activity of TAC1 protein] (PMID 14622206)
- the compound inhibits the reaction [ITGA6 protein results in decreased abundance of Nitric Oxide] (PMID 36731809)
- the compound inhibits the reaction [ITGA6 protein results in increased abundance of Thromboxane A2] (PMID 36731809)
- the compound inhibits the reaction [Vitamin A results in increased phosphorylation of MAP2K1 protein] (PMID 16510265)
- the compound inhibits the reaction [Vitamin A results in increased phosphorylation of MAP2K2 protein] (PMID 16510265)
- the compound inhibits the reaction [Calcimycin results in increased activity of MAPK1 protein] (PMID 11914123)
- the compound inhibits the reaction [Capsaicin results in increased phosphorylation of MAPK1 protein] (PMID 15385614)
- the compound inhibits the reaction [Diethylstilbestrol results in increased phosphorylation of and results in increased activity of MAPK1 protein] (PMID 15072920)
- the compound inhibits the reaction [Dinoprost results in increased phosphorylation of MAPK1 protein] (PMID 11914123)
- the compound inhibits the reaction [Estradiol results in increased phosphorylation of and results in increased activity of MAPK1 protein] (PMID 15072920)
- the compound inhibits the reaction [Hydrogen Peroxide results in increased activity of MAPK1 protein] (PMID 15574683)
- the compound inhibits the reaction [[Norepinephrine co-treated with Timolol] results in increased phosphorylation of MAPK1 protein] (PMID 11914123)
- the compound inhibits the reaction [Potassium Chloride results in increased phosphorylation of MAPK1 protein] (PMID 18004999)
- the compound inhibits the reaction [Testosterone results in increased phosphorylation of MAPK1 protein] (PMID 17272394)
- the compound inhibits the reaction [Vitamin A results in increased phosphorylation of MAPK1 protein] (PMID 16510265)
- the compound inhibits the reaction [Hydrogen Peroxide results in increased activity of MAPK10 protein] (PMID 15574683)
- the compound inhibits the reaction [Calcimycin results in increased activity of MAPK3 protein] (PMID 11914123)
- the compound inhibits the reaction [Capsaicin results in increased phosphorylation of MAPK3 protein] (PMID 15385614)
- the compound inhibits the reaction [Diethylstilbestrol results in increased phosphorylation of and results in increased activity of MAPK3 protein] (PMID 15072920)
- the compound inhibits the reaction [Dinoprost results in increased phosphorylation of MAPK3 protein] (PMID 11914123)
- the compound inhibits the reaction [Estradiol results in increased phosphorylation of and results in increased activity of MAPK3 protein] (PMID 15072920)
- the compound inhibits the reaction [Hydrogen Peroxide results in increased activity of MAPK3 protein] (PMID 15574683)
- the compound inhibits the reaction [[Norepinephrine co-treated with Timolol] results in increased phosphorylation of MAPK3 protein] (PMID 11914123)
- the compound inhibits the reaction [Potassium Chloride results in increased phosphorylation of MAPK3 protein] (PMID 18004999)
- the compound inhibits the reaction [Testosterone results in increased phosphorylation of MAPK3 protein] (PMID 17272394)
- the compound inhibits the reaction [Vitamin A results in increased phosphorylation of MAPK3 protein] (PMID 16510265)
- the compound inhibits the reaction [zinc chloride results in increased phosphorylation of MAPK3 protein] (PMID 21575692)
- the compound inhibits the reaction [Hydrogen Peroxide results in increased activity of MAPK8 protein] (PMID 15574683)
- the compound inhibits the reaction [Hydrogen Peroxide results in increased activity of MAPK9 protein] (PMID 15574683)
- the compound inhibits the reaction [beta-N-methylamino-L-alanine results in increased phosphorylation of MAPT protein] (PMID 24395787)
- the compound inhibits the reaction [MDK protein results in increased phosphorylation of SRC protein] (PMID 36731809)
- the compound inhibits the reaction [Serotonin results in increased expression of PTGS2 mRNA] (PMID 21262218)
- the compound inhibits the reaction [zinc chloride results in increased phosphorylation of RAF1 protein] (PMID 21575692)
- the compound inhibits the reaction [Capsaicin results in increased activity of SRC protein] (PMID 21340460)
- the compound inhibits the reaction [zinc chloride results in increased phosphorylation of SRC protein] (PMID 12211081)

Effects on cell and tissue processes:
- the compound inhibits the reaction [FGF2 protein results in increased cell chemotaxis], in Neuroglia, Cell Line, Tumor (PMID 39341487)
- the compound inhibits the reaction [1-palmitoyl-2-(5-oxovaleroyl)-sn-glycero-3-phosphorylcholine results in increased cell population proliferation], in Muscle, Smooth, Vascular, Cells, Cultured (PMID 24079413)
- the compound inhibits the reaction [FGF2 protein results in increased cell population proliferation], in Neuroglia, Cell Line, Tumor (PMID 39341487)
- the compound results in decreased cellular metabolic process, in Neuroglia, Cell Line, Tumor (PMID 39341487)
- the compound inhibits the reaction [[Oxygen deficiency co-treated with Glucose deficiency] results in increased positive regulation of NAD(P)H oxidase activity], in Myocytes, Cardiac, Cell Line (PMID 29702141)
- the compound inhibits the reaction [[Oxygen deficiency co-treated with Glucose deficiency] results in increased positive regulation of reactive oxygen species biosynthetic process], in Myocytes, Cardiac, Cell Line (PMID 29702141)
- [the compound results in decreased activity of SRC protein] inhibits the reaction [amurensin G affects vasodilation], in Aorta, Thoracic (PMID 22982565)
- [the compound co-treated with FGF2 protein] results in decreased wound healing, spreading of cells, in Neuroglia, Cell Line, Tumor (PMID 39341487)

Compound: AG 1879 (MeSH C412373)
